EC 2.5.1.83: hexaprenyl-diphosphate synthase [(2E,6E)-farnesyl-diphosphate specific]

Other names: hexaprenyl diphosphate synthase; hexaprenyl pyrophosphate synthetase; HexPS
Class: Transferases (EC 2.-.-.-) > Transferring alkyl or aryl groups, other than methyl groups (EC 2.5.-.-) > Transferring alkyl or aryl groups, other than methyl groups (EC 2.5.1.-)
Reaction catalysed:
- 3 isopentenyl diphosphate + (2E,6E)-farnesyl diphosphate = all-trans-hexaprenyl diphosphate + 3 diphosphate
Rhea reactions: 3 isopentenyl diphosphate + (2E,6E)-farnesyl diphosphate = all-trans-hexaprenyl diphosphate + 3 diphosphate (RHEA:27559)
Comments:
- The enzyme prefers farnesyl diphosphate to geranylgeranyl diphosphate as an allylic substrate and does not show activity for geranyl diphosphate and prenyl diphosphate.
- Formerly EC 2.5.1.33.
Cofactors recorded on its proteins: Mg(2+) (1)

Swiss-Prot proteins (2 in 1 organisms):
- Micrococcus luteus (Micrococcus lysodeikticus): hexs-a (O66127), hexs-b (O66129)
